AHCYL1 (adenosylhomocysteinase-like 1)
Signalling relations curated in SPIKE. Organism: Homo sapiens.

Upstream: ATR regulates (effect not stated) AHCYL1 by phosphorylation. QIN [Mu 2007, PMID 17478428]